Gfi1 (growth factor independent 1 transcription repressor)
Mus musculus, TRRUST v2

Content: regulatory links found by sentence-based text mining and checked by hand

Repressed targets (7):
- Bak1 (BCL2-antagonist/killer 1): PMID 8962093
- Cdkn1a (cyclin dependent kinase inhibitor 1A): PMID 24586582
- Spi1 (Spi-1 proto-oncogene): PMID 19818654
- Id2 (inhibitor of DNA binding 2): PMID 20453161
- Bax (BCL2-associated X protein): PMID 8962093
- Il7r (interleukin 7 receptor): PMID 22865857
- Cdkn2b (cyclin dependent kinase inhibitor 2B): PMID 24586582

Targets, direction not stated (3):
- Gfi1b (growth factor independent 1B): PMID 15718298
- Zbtb16 (zinc finger and BTB domain containing 16): PMID 19723763
- Elane (elastase, neutrophil expressed): PMID 18328744
